MNXR198213: Dihydroneopterin triphosphate 2'-epimerase

Reaction: 7,8-dihydroneopterin 3'-triphosphate = 7,8-dihydromonapterin 3'-triphosphate
Mass and charge balanced.
Compounds:
- 7,8-dihydroneopterin 3'-triphosphate (MNXM1369355; chebi:58462), C9H12N5O13P3, charge -4, SMILES NC1=NC2=C(N=C([C@H](O)[C@H](O)COP(=O)([O-])OP(=O)([O-])OP(=O)([O-])[O-])CN2)C(=O)N1
- 7,8-dihydromonapterin 3'-triphosphate (MNXM1371934; chebi:61186), C9H12N5O13P3, charge -4, SMILES NC1=NC2=C(N=C([C@H](O)[C@@H](O)COP(=O)([O-])OP(=O)([O-])OP(=O)([O-])[O-])CN2)C(=O)N1
EC numbers: 5.1.99.7 (dihydroneopterin triphosphate 2'-epimerase); 5.1.99.d

The same reaction in each source database:
- BiGG DHPTPE (Dihydroneopterin triphosphate 2'-epimerase): Dihydromonapterin-triphosphate = 2-Amino-4-hydroxy-6-(erythro-1,2,3-trihydroxypropyl)dihydropteridine triphosphate
- KEGG R11082 (7,8-dihydroneopterin 3'-triphosphate 2'-epimerase): 7,8-Dihydroneopterin 3'-triphosphate <=> 7,8-Dihydromonapterin 3'-triphosphate
- MetaCyc H2NTPEPIM-RXN: 7,8-dihydroneopterin 3'-triphosphate <=> 7,8-dihydromonapterin triphosphate
- Rhea 28346: 7,8-dihydroneopterin 3'-triphosphate = 7,8-dihydromonapterin 3'-triphosphate
- SABIO-RK 15713: 7,8-Dihydroneopterin 3'-triphosphate = 7,8-Dihydromonapterin 3'-triphosphate
